State-of-the-art therapeutic strategies for targeting cancer stem cells in prostate cancer
State-of-the-art therapeutic strategies for targeting cancer stem cells in prostate cancer. Saravanan Ramesh, et al. Front Oncol. 2023;13:1059441. PMC10035756, F5

Signaling pathways controlling prostate cancer stem cells (PCSCs) and the work of inhibitors in suppressing these pathways. These molecules may act as potential therapeutics. The figure demonstrates the hedgehog signaling pathway (HH), notch intracellular domain (NICD), phosphorylation (P), smoothened (SMO), Wnt signaling pathways (Wnt), nuclear factor of kappa light polypeptide gene enhancer in B-cells inhibitor, alpha (IkBα), RELA Proto-Oncogene (RelA), Frizzled (FZD), casein kinase I (CKI), axin (AXIN), APC regulator of the WNT signaling Pathway (APC), disheveled (DVL), glycogen synthase kinase (GSK), and inhibitor of nuclear factor kappa B kinase (IKK). Reproduced with permission from ().

Possible Homo sapiens genes, matched automatically to the figure's text: APC, CTNNB1, RELA, SMO
Possible Mus musculus genes, matched automatically to the figure's text: Apc, Ctnnb1, Rela, Smo
